TRAF1
Organism: Homo sapiens
Identifier: Q13077
Protein name: TNF receptor-associated factor 1

Regulation collected from pathway and interaction resources:
TRAF2 (TNF receptor-associated factor 2) activates TRAF1 [BioGRID, CancerCellMap, Cui2007, HINT, HPRD, HuRI, InnateDB, IntAct, Lit-BM-17, NetPath, SIGNOR, SPIKE, Wang; PMID 14557256, 29748372, 8548810, 14743216, 15323523, 15383523, 20385093, 33961781, 8069916, 8702708, 9500555, 9718306, 21903422, 25241761, 31515488, 32296183, 10544141, 11181075, 19287455, 25996949, 12887920, 16713569]
TNFRSF1B (Tumor necrosis factor receptor superfamily member 1B) activates TRAF1 [CancerCellMap, HINT, HPRD, InnateDB, IntAct, Lit-BM-17, SIGNOR, SPIKE; PMID 8548810, 18429822, 33961781, 7859281, 8069916, 9162022, 9168896, 16713569]
RIPK1 (Receptor-interacting serine/threonine-protein kinase 1) acts on TRAF1 [Cui2007, HINT, HPRD, HuRI, IntAct, Lit-BM-17, NetPath, PhosphoPoint, SPIKE, Wang; PMID 8612133, 25416956, 32296183, 19287455, 12887920, 16713569]
TRADD (Tumor necrosis factor receptor type 1-associated DEATH domain protein) activates TRAF1 [CancerCellMap, HINT, HPRD, InnateDB, Lit-BM-17, NetPath, SIGNOR, SPIKE, Wang; PMID 8565075, 18439848, 19287455, 12887920, 10629108, 16713569]
CASP8 (Caspase-8) inhibits (majority of sources) or activates TRAF1 [CancerCellMap, HINT, HPRD, HPRD-phos, InnateDB, NetPath, SPIKE, Wang; PMID 11098060, 12709429, 12887920, 11181075, 17145710]
MAP3K14 (Mitogen-activated protein kinase kinase kinase 14) acts on TRAF1 [HINT, HPRD, InnateDB, PhosphoPoint, SPIKE; PMID 11278268, 15084608, 16713569]
RIPK2 (Receptor-interacting serine/threonine-protein kinase 2) acts on TRAF1 [CancerCellMap, HPRD, PhosphoPoint, SPIKE; PMID 9642260, 9705938, 16713569]
TICAM1 (TIR domain-containing adapter molecule 1) activates TRAF1 [HINT, HPRD, InnateDB, Lit-BM-17, Wang; PMID 16323247, 19795416, 14982987]
MYC (Myc proto-oncogene protein) inhibits TRAF1 [SPIKE; PMID 17093053]
PKN1 (Serine/threonine-protein kinase N1) acts on TRAF1 [HINT, HuRI, iPTMnet; PMID 18429822]
RBCK1+RNF31 complex activates TRAF1 [SIGNOR; PMID 25996949]
SRC (Proto-oncogene tyrosine-protein kinase Src) acts on TRAF1 [HPRD, InnateDB, NetPath, PhosphoPoint; PMID 10635328]
Signalling regulators without a cited paper, each inhibits TRAF1: CYLD, S100B [Wang]
Signalling regulators without a cited paper, each activates TRAF1: NFKB1, NFKB2, RELA [Wang]
NFKB1 complex induces transcription of TRAF1 [ExTRI, SIGNOR, TFactS, TRRUST; PMID 10383449, 10823821, 11297551, 14991743, 17018379, 17673602, 19343319, 20700770, 9733516, 9733827]
NFKB1+NFKB2 complex induces transcription of TRAF1 [ExTRI, SIGNOR, TFactS, TRRUST; PMID 10383449, 10823821, 11297551, 14991743, 17018379, 17673602, 19343319, 20700770, 9733516, 9733827]
NFKB1+REL complex induces transcription of TRAF1 [ExTRI, SIGNOR, TFactS, TRRUST; PMID 10383449, 10823821, 11297551, 14991743, 17018379, 17673602, 19343319, 20700770, 9733516, 9733827]
NFKB1+RELA complex induces transcription of TRAF1 [ExTRI, SIGNOR, TFactS, TRRUST; PMID 10383449, 10823821, 11297551, 14991743, 17018379, 17673602, 19343319, 20700770, 9733516, 9733827]
NFKB1+RELB complex induces transcription of TRAF1 [ExTRI, SIGNOR, TFactS, TRRUST; PMID 10383449, 10823821, 11297551, 14991743, 17018379, 17673602, 19343319, 20700770, 9733516, 9733827]
NFKB2 complex induces transcription of TRAF1 [ExTRI, SIGNOR, TFactS, TRRUST; PMID 10383449, 10823821, 11297551, 14991743, 17018379, 17673602, 19343319, 20700770, 9733516, 9733827]
NFKB2+REL complex induces transcription of TRAF1 [ExTRI, SIGNOR, TFactS, TRRUST; PMID 10383449, 10823821, 11297551, 14991743, 17018379, 17673602, 19343319, 20700770, 9733516, 9733827]
NFKB2+RELA complex induces transcription of TRAF1 [ExTRI, SIGNOR, TFactS, TRRUST; PMID 10383449, 10823821, 11297551, 14991743, 17018379, 17673602, 19343319, 20700770, 9733516, 9733827]
NFKB2+RELB complex induces transcription of TRAF1 [ExTRI, SIGNOR, TFactS, TRRUST; PMID 10383449, 10823821, 11297551, 14991743, 17018379, 17673602, 19343319, 20700770, 9733516, 9733827]
REL complex induces transcription of TRAF1 [ExTRI, SIGNOR, TFactS, TRRUST; PMID 10383449, 10823821, 11297551, 14991743, 17018379, 17673602, 19343319, 20700770, 9733516, 9733827]
RELA complex induces transcription of TRAF1 [ExTRI, SIGNOR, TFactS, TRRUST; PMID 10383449, 10823821, 11297551, 14991743, 17018379, 17673602, 19343319, 20700770, 9733516, 9733827]
RELA+RELB complex induces transcription of TRAF1 [ExTRI, SIGNOR, TFactS, TRRUST; PMID 10383449, 10823821, 11297551, 14991743, 17018379, 17673602, 19343319, 20700770, 9733516, 9733827]
RELB complex induces transcription of TRAF1 [ExTRI, SIGNOR, TFactS, TRRUST; PMID 10383449, 10823821, 11297551, 14991743, 17018379, 17673602, 19343319, 20700770, 9733516, 9733827]
REL+RELA complex induces transcription of TRAF1 [ExTRI, SIGNOR, TFactS, TRRUST; PMID 10383449, 10823821, 11297551, 14991743, 17018379, 17673602, 19343319, 20700770, 9733516, 9733827]
REL+RELB complex induces transcription of TRAF1 [ExTRI, SIGNOR, TFactS, TRRUST; PMID 10383449, 10823821, 11297551, 14991743, 17018379, 17673602, 19343319, 20700770, 9733516, 9733827]
RELA (Transcription factor p65) induces transcription of TRAF1 [ExTRI, KEGG, ReMap, SIGNOR, TRRUST, DoRothEA confidence A; PMID 10823821, 11297551, 14991743, 17018379, 17673602, 19343319, 19383900, 9733516, 9733827]
NFKB1 (Nuclear factor NF-kappa-B p105 subunit) induces transcription of TRAF1 [ENCODE-proximal, KEGG, ReMap, RegNetwork, SIGNOR, TFactS, TRED, TRRD, TRRUST, DoRothEA confidence A; PMID 10823821, 11297551, 14991743, 17018379, 17673602, 19343319, 9733516, 9733827]
AR (Androgen receptor) regulates transcription of TRAF1 [HTRIdb; PMID 20610535]
FOXO1 (Forkhead box protein O1) induces transcription of TRAF1 [TFactS; PMID 15632117]
FOXP3 (Forkhead box protein P3) regulates transcription of TRAF1 [HTRIdb; PMID 20554955]
NFKBIA (NF-kappa-B inhibitor alpha) represses transcription of TRAF1 [TRRUST; PMID 9733827]
Transcription factors without a cited paper, each regulates transcription of TRAF1: NFKB2 [KEGG, ReMap, DoRothEA confidence B]
hsa-miR-532-3p targets the mRNA of TRAF1 [miRTarBase; PMID 32368615]
Cleavage at Asp163 by CASP8 [HPRD; PMID 11098060, 11181075]
Binding partners, no direction known: A1CF [HuRI, IntAct; PMID 25416956, 32296183]; ACTN3 [HuRI, InnateDB; PMID 25416956]; AIRIM [HuRI, IntAct; PMID 25416956, 32296183]; BARD1 [HuRI, InnateDB; PMID 25416956]; BCL6 [InnateDB, IntAct; PMID 25416956, 27107012]; BIRC2 [HINT, HPRD, InnateDB, IntAct, Lit-BM-17, NetPath, SPIKE; PMID 11907583, 20447407, 23524849, 30561431, 33961781, 8548810, 9384571, 21903422, 21988832, 16891304, 25996949, 8943045, 12887920, 16713569]; BIRC3 [HINT, HPRD, InnateDB, IntAct, Lit-BM-17, SPIKE, Wang; PMID 11907583, 16891304, 20385093, 23524849, 33961781, 9384571, 25241761, 25996949, 16713569]; C1orf216 [HuRI, IntAct; PMID 25416956, 32296183]; CASP10 [HPRD, InnateDB, NetPath; PMID 11098060, 12887920]; CASP3 [HPRD, SPIKE; PMID 11098060, 16713569]; CASP6 [HPRD, InnateDB; PMID 11098060]; CCDC116 [HuRI, IntAct; PMID 25416956, 32296183]; CCDC120 [HuRI, IntAct; PMID 25416956, 29892012]; CCHCR1 [HuRI, IntAct; PMID 25416956, 32296183]; CD40 [HINT, HPRD, InnateDB, SPIKE, Wang; PMID 10318845, 17332487, 9718306, 10411888, 7527023, 16713569]; CDCA3 [HuRI, IntAct; PMID 25416956, 32296183]; CDKN2B [HuRI, IntAct; PMID 25416956, 32296183]; CFLAR [CancerCellMap, HPRD, HuRI, IntAct, NetPath, SPIKE; PMID 9208847, 25416956, 32296183, 12887920, 16713569]; CHUK [NetPath, Wang; PMID 12709429]; CRADD [Cui2007, Wang]; DOK3 [HuRI, IntAct; PMID 25416956, 31515488]; FADD [NetPath, Wang; PMID 12887920]; GEM [HuRI, IntAct; PMID 25416956, 32296183]; GFI1B [HPRD, SPIKE; PMID 16713569]; GIT2 [InnateDB, Lit-BM-17; PMID 21988832]; GORASP2 [HuRI, IntAct; PMID 25416956, 29892012, 32296183]; HEY2 [HuRI, IntAct; PMID 25416956, 32296183]; HIVEP3 [HPRD, SPIKE; PMID 11804591, 16713569]; IKBKB [HINT, Lit-BM-17, NetPath, Wang; PMID 12709429, 20856938]; IKBKG [NetPath, Wang; PMID 12709429]
Binding partners, no direction known: IRAK1 [SPIKE; PMID 10346818]; LNX1 [HuRI, IntAct; PMID 27107012, 32296183]; MAPRE2 [HuRI, IntAct; PMID 25416956, 27107012, 31515488, 32296183]; METTL17 [HINT, IntAct; PMID 26871637, 25416956, 29892012]; MORN3 [HuRI, IntAct; PMID 25416956, 27107012, 32296183]; MOS [HuRI, IntAct; PMID 25416956, 32296183]; NUP58 [HuRI, IntAct; PMID 25416956, 27107012, 31515488, 32296183]; OLIG3 [HuRI, IntAct; PMID 25416956, 32296183]; PLEKHN1 [HuRI, IntAct; PMID 25416956, 31515488]; POP5 [HuRI, IntAct; PMID 25416956, 32296183]; PSMB1 [HuRI, IntAct; PMID 25416956, 31515488, 32296183]; QRICH1 [HuRI, IntAct; PMID 25416956, 32296183]; RBCK1 [HINT, InnateDB; PMID 21903422, 27893701]; RNF31 [HINT, InnateDB; PMID 21903422, 25996949, 27893701]; SCNM1 [HuRI, IntAct; PMID 25416956, 27107012, 32296183]; SPG21 [HuRI, IntAct; PMID 25416956, 32296183]; SPOP [HPRD, InnateDB; PMID 11279055]; STK3 [HuRI, IntAct; PMID 25416956, 32296183]; TANK [Cui2007, ELM, HINT, HPRD, IntAct, Lit-BM-17, SPIKE, Wang; PMID 12005438, 28155233, 33961781, 8710854, 21988832, 25996949, 16713569]; TCL1A [HuRI, IntAct; PMID 25416956, 27107012, 32296183]; TEAD4 [HINT, HuRI, IntAct; PMID 26871637, 32296183]; TFAP4 [HuRI, IntAct; PMID 25416956, 32296183]; THAP7 [HuRI, IntAct; PMID 25416956, 32296183]; TLE5 [HuRI, InnateDB, IntAct; PMID 25416956, 27107012, 32296183]; TNFAIP3 [CancerCellMap, HPRD, Lit-BM-17, NetPath, SPIKE; PMID 8692885, 25996949, 9928991, 16713569]; TNFRSF11A [HINT, HPRD, NetPath, SPIKE; PMID 10025951, 9852070, 9774460, 10635328, 16713569]; TNFRSF12A [HINT, HPRD, NetPath, SPIKE; PMID 11728344, 12529173, 12767899, 16713569]; TNFRSF14 [HPRD, SPIKE; PMID 9162022, 16713569]; TNFRSF17 [HPRD, SPIKE; PMID 10903733, 16713569]; TNFRSF18 [HPRD, InnateDB, Lit-BM-17, SPIKE; PMID 10037686, 15944293, 16713569]
Binding partners, no direction known: TNFRSF19 [HPRD, SPIKE; PMID 10809768, 16713569]; TNFRSF1A [HPRD, SPIKE, Wang; PMID 8565075, 16713569]; TNFRSF4 [HPRD, InnateDB; PMID 15941918, 9488716]; TNFRSF8 [ELM, HINT, HPRD, InnateDB, LMPID, Lit-BM-17, SPIKE; PMID 10518213, 8662842, 9168896, 33961781, 8627180, 8943059, 16713569]; TNFRSF9 [HINT, HPRD, InnateDB, SPIKE; PMID 15941918, 9464265, 9607925, 16713569]; TNFSF9 [HPRD, SPIKE; PMID 9418902, 9607925, 16713569]; TRAF1 [HINT, InnateDB, IntAct, Lit-BM-17, NetPath; PMID 14743216, 27151821, 8069916, 9718306, 25416956, 27107012, 10635328, 12709429, 12887920]; TRAF3 [InnateDB, NetPath; PMID 9718306, 10635328]; TRAF3IP2 [HPRD, InnateDB; PMID 12089335]; TRAF6 [HINT, HuRI, InnateDB, IntAct, NetPath; PMID 33961781, 9718306, 21516116, 21988832, 25416956, 27107012, 32296183, 10635328]; TRIM37 [HPRD, SPIKE; PMID 11279055, 16713569]; UBE2D1 [Cui2007, Wang]; USP7 [HPRD, SPIKE; PMID 11279055, 16713569]; ZBTB16 [HuRI, IntAct; PMID 27107012, 32296183]; ZNF124 [HuRI, IntAct; PMID 25416956, 32296183]; ZNF20 [HuRI, IntAct; PMID 25416956, 32296183]; ZNF440 [HuRI, IntAct; PMID 21516116, 25416956, 32296183]; ZNF502 [HuRI, IntAct; PMID 25416956, 31515488, 32296183]; ZNF512B [HuRI, IntAct; PMID 25416956, 31515488, 32296183]; ZNF564 [HuRI, IntAct; PMID 25416956, 32296183]; ZNF587 [HuRI, IntAct; PMID 25416956, 32296183]; ZPR1 [Cui2007, Wang]

Intercellular roles and location: intracellular
SIGNOR pathways: SAPK/JNK Signaling
NetPath pathways: Receptor activator of nuclear factor kappa-B ligand (RANKL); TNF-related weak inducer of apoptosis (TWEAK); Tumor necrosis factor (TNF) alpha